EC 6.3.2.12, dihydrofolate synthase (SABIO-RK enzyme)
Other names: 7,8-dihydropteroate:L-glutamate ligase (ADP-forming); dihydrofolate synthetase; 7,8-dihydrofolate synthetase; H2-folate synthetase; 7,8-dihydropteroate:L-glutamate ligase (ADP); dihydrofolate synthetase-folylpolyglutamate synthetase; folylpoly-(gamma-glutamate) synthetase-dihydrofolate synthase; FHFS; FHFS/FPGS; dihydropteroate:L-glutamate ligase (ADP-forming); DHFS
Class: Ligases > Forming carbon-nitrogen bonds > Acid--amino-acid ligases (peptide synthases)

Reactions measured:
- ATP + L-Glutamate + 10-Formyltetrahydrofolate <-> ADP + Phosphate + 10-Formyltetrahydrofolyl L-glutamate
- ATP + L-Glutamate + Dihydropteroate <-> ADP + Phosphate + Dihydrofolate